Kinetic measurements of one enzymatic reaction
Candida albicans: sterol 14alpha-demethylase (EC 1.14.14.154), ERG11 (P10613). Source: Structural analyses of Candida albicans sterol 14α-demethylase complexed with azole drugs address the molecular basis of azole-mediated inhibition of fungal sterol biosynthesis (PMID 28258218).
  - forward direction

Reaction: Lanosterol + CYP51 <-> Enzyme-ligand complex (SABIO-RK)